Organism: Homo sapiens

Regulation collected from pathway and interaction resources:
1. PTN (Pleiotrophin) acts on [this gene product] [CellTalkDB, DLRP, EMBRACE, Ramilowski2015, SPIKE, connectomeDB2020, iTALK; PMID 26198319, 22839765, 16713569]
2. TEK (Angiopoietin-1 receptor) acts on [this gene product] [HINT, HPRD, InnateDB, PhosphoPoint, SPIKE; PMID 12237455, 10557082, 19167335]
3. MDK (Midkine) acts on [this gene product] [DLRP, EMBRACE, SPIKE, iTALK; PMID 16713569]
4. MET (Hepatocyte growth factor receptor) acts on [this gene product] [HPRD, PhosphoPoint; PMID 16101282]
5. TNC (Tenascin) acts on [this gene product] [CellTalkDB, Cellinker, EMBRACE, Fantom5, HPRD, Ramilowski2015, connectomeDB2020, iTALK; PMID 11313993]
6. Signalling regulators without a cited paper, each activates [this gene product]: SPRY1 [Cui2007, Wang]; SPRY2, SPRY3, SPRY4 [Wang]
7. AR (Androgen receptor) regulates transcription of [this gene product] [HTRIdb; PMID 20610535]
8. FOXP3 (Forkhead box protein P3) regulates transcription of [this gene product] [HTRIdb; PMID 20554955]
9. hsa-miR-624-5p targets the mRNA of [this gene product] [miRTarBase; PMID 31829261]
10. Small molecules without a cited paper, each acts on [this gene product]: 5329102 [CancerDrugsDB]
11. Binding partners, no direction known: CNTN1 [BioGRID, HINT, HPRD; PMID 7628014, 9049255, 12700241, 9584610]; EGFR [HINT, IntAct, SPIKE; PMID 28065597, 8870675, 19167335, 31980649]; MAGI3 [HPRD, Lit-BM-17; PMID 12615970]

Intercellular roles and location: adhesion, cell adhesion, cell surface, extracellular, intracellular, matrix adhesion, plasma membrane, plasma membrane transmembrane, receptor, receptor regulator, transmembrane, transmembrane predicted
SignaLink pathways: JAK/STAT; Receptor tyrosine kinase

Target: PTPRB
Identifier: P23467
Protein name: Receptor-type tyrosine-protein phosphatase beta